# Hsf1 (heat shock factor 1)

Organism: Mus musculus
Source: PhosphoSitePlus regulatory sites

Modified sites with a known effect (7):
- S121 phosphorylation: NIKRKVTsVSTLKSE | function: intracellular localization; activity, inhibited | note: HSF1 inactivation, supresses Proteotoxic stress response, impaired nuclear translocation | PMID 25425574
- T142 phosphorylation: DSVTRLLtDVQLMKG | function: molecular association, regulation; protein conformation | process: apoptosis, inhibited; transcription, induced | note: critical oxidative stress-responsive circadian transcriptome; BMAL1-HSF1 dimerization | PMID 24312621
- S230 phosphorylation: PKYGRQYsLEHVHGP | process: transcription, induced | PMID 23055521
- S303 phosphorylation: RVKQEPPsPPHSPRV | domain Vert_HS_TF | function: protein degradation; molecular association, regulation; activity, inhibited; phosphorylation | process: transcription, inhibited; transcription, altered | other binding: DNA (disrupted) | note: inhibits phosphorylation at S326 in response to heat, phosphorylation of JNK and induces phosphorylation at AKT T308 in response to insulin;  low but significant expression  of  Hsps under  physiological  growth conditions and after a mild stress | PMID 11162511; 28724629; 29941492
- S307 phosphorylation: EPPSPPHsPRVLEAS | domain Vert_HS_TF | function: protein degradation; molecular association, regulation; activity, inhibited; phosphorylation | process: transcription, inhibited; transcription, altered | other binding: DNA (disrupted) | PMID 11162511; 28724629; 29941492; 33846884
- S326 phosphorylation: SSMDTPLsPTAFIDS | domain Vert_HS_TF | process: carcinogenesis, induced; cell growth, induced | PMID 35906200
- S415 phosphorylation: SALLDLFsPSVTMPD | domain Vert_HS_TF | function: intracellular localization | PMID 15661742

Protein type: DNA-binding; Transcription factor
UniProt: P38532
